Lipoprotein biosynthesis (diacylglyceryl transfer) in Acinetobacter baumannii (strain AYE)

Class: Protein modification

Member: Phosphatidylglycerol--prolipoprotein diacylglyceryl transferase, gene lgt (ABAYE3311), UniProt B0V4R4, EC 2.5.1.145
  L-cysteinyl-[prolipoprotein] + a 1,2-diacyl-sn-glycero-3-phospho-(1'-sn-glycerol) = an S-1,2-diacyl-sn-glyceryl-L-cysteinyl-[prolipoprotein] + sn-glycerol 1-phosphate + H(+) [RHEA:56712]
  Location: Cell inner membrane; Multi-pass membrane protein
  Function: Catalyzes the transfer of the diacylglyceryl group from phosphatidylglycerol to the sulfhydryl group of the N-terminal cysteine of a prolipoprotein, the first step in the formation of mature lipoproteins.
  Evidence for the pathway: by sequence model
